Pathway figure: Schematic diagram showing the multi-regulation loops of LRRC4/NGL-2, miRNAs, TFs and target genes in glioma
Paper: Function and mechanism of tumor suppressor gene LRRC4/NGL-2. Peiyao Li, et al. Mol Cancer. 2014;13:266. PMC4349622, Figure 3
Possible Homo sapiens genes, matched automatically to the figure's text: RHOA, LRRC4, BRD7, DNMT1, SP1, E2F6, MYC

Caption: Schematic diagram showing the multi-regulation loops of LRRC4/NGL-2, miRNAs, TFs and target genes in glioma. LRRC4/NGL-2-AP-2-miR-182- LRRC4/NGL-2 loop: LRRC4/NGL-2 is a target of miR182; meanwhile, the overexpression of LRRC4/NGL-2 downregulated the expression of miR182. The transcription of miR-182 was induced by AP-2; meanwhile, miR-182 can inhibit the expression of LRRC4/NGL-2, and LRRC4/NGL-2 can inhibit the expression of AP-2 though negatively regulating the ERK/MAPK and PI-3K/AKT signaling pathways. The LRRC4/NGL-2-AP-2-miR-182- LRRC4/NGL-2 loop was formed among LRRC4/NGL-2, miR-182 and AP-2. LRRC4/NGL-2-miR-185-DNMT1-LRRC4/NGL-2 loop: The overexpression of LRRC4/NGL-2 could increase the expression of miR-185, while miR-185 could regulate global methylation by targeting DNMT1 and increasing the expression of LRRC4/NGL-2. LRRC4/NGL-2-SP1-DNMT1-LRRC4/NGL-2 loop: DNMT1 was positively regulated by SP1, and it could increase the expression of LRRC4/NGL-2, while LRRC4/NGL-2 could also inhibit SP1 by negatively regulating the ERK/MAPK and PI-3K/AKT signal pathway.
